Pathway figure: A9-Containing Nicotinic Receptors in Cancer
Paper: α9-Containing Nicotinic Receptors in Cancer. Susanna Pucci, et al. Front Cell Neurosci. 2021;15:805123. PMC8814915, F1
Automatic matches of the figure's words to Homo sapiens gene names (unchecked): CHRNA9, XIAP, PPM1F, BAX, TWIST1, LGALS3, STAT3

Caption: Effects of nicotine acting on α9-containing receptors expressed in different types of cancer cells. (A) Nicotine (in lung adenocarcinoma and glioma cells) and choline (only in glioma cells) mediate proliferative and anti-apoptotic effects through the ERK and Akt signaling pathways. These effects are blocked by the α9-selective antagonist RgIA4 and α9 siRNA. (B) In breast cancer cells, nicotine acting on α9 nAChRs activates the PI3K/Akt pathway that phosphorylates intra-cellular estrogen receptors (ERs) which, in their turn, bind transcription factor AP1 and the CHRNA9 gene promoter region. It also increases the levels of pro-proliferative cyclin D3, the anti-apoptotic protein XIAP, and the PPM1F protein phosphatase that reduces phosphorylated p53 and BAX, thus protecting the cells from apoptosis. Finally, it promotes the phosphorylation of STAT3 and its nuclear translocation, thus increasing the transcription of the gene encoding the anti-apoptotic lectin Gal-3. All of these effects are blocked by α9 siRNA. (C) In melanoma cells, nicotine increases the number of α9 nAChRs and phosphorylates STAT3, which binds the PD-L1 promoter in the nucleus and leads to the higher surface expression of PD-L1, thus promoting the immune escape of cancer cells. The increased expression of PD-L1 protein is down-regulated by α9 siRNA.
